# Myxochelin B
KEGG compound C12221

Properties:
- Formula: C20H25N3O6
- Exact mass: 403.1743
- Mol weight: 403.43
- Sequence: 0 DHBA  1 Lys
- Type: NRP
- Organism: Stigmatella aurantiaca
- Gene: 0 MxcE [UP:Q9F638] MxcF [UP:Q9F637]; 1 MxcG [UP:Q9F636]

Pathways:
- Biosynthesis of siderophore group nonribosomal peptides (map01053)

Cross-references:
- PubChem: 14366
- ChEBI: 7061
- NIKKAJI: J942.664G
